Protein lipoylation via endogenous pathway in Thermus thermophilus (strain ATCC BAA-163 / DSM 7039 / HB27)

Class: Protein modification

Sub-pathway: protein N(6)-(lipoyl)lysine from octanoyl-[acyl-carrier-protein]
Step 1 of 2: Octanoyltransferase, gene lipB (TT_C1746), UniProt Q72GV2, EC 2.3.1.181
  octanoyl-[ACP] + L-lysyl-[protein] = N(6)-octanoyl-L-lysyl-[protein] + holo-[ACP] + H(+) [RHEA:17665]
  Location: Cytoplasm
  Function: Catalyzes the transfer of endogenously produced octanoic acid from octanoyl-acyl-carrier-protein onto the lipoyl domains of lipoate-dependent enzymes. Lipoyl-ACP can also act as a substrate although octanoyl-ACP is likely to be the physiological substrate.
  Evidence for the pathway: by sequence model
Step 2 of 2: Lipoyl synthase, gene lipA (TT_C1747), UniProt Q72GV1, EC 2.8.1.8
  [[Fe-S] cluster scaffold protein carrying a second [4Fe-4S](2+) cluster] + N(6)-octanoyl-L-lysyl-[protein] + 2 oxidized [2Fe-2S]-[ferredoxin] + 2 S-adenosyl-L-methionine + 4 H(+) = [[Fe-S] cluster scaffold protein] + N(6)-[(R)-dihydrolipoyl]-L-lysyl-[protein] + 4 Fe(3+) + 2 hydrogen sulfide + 2 5'-deoxyadenosine + 2 L-methionine + 2 reduced [2Fe-2S]-[ferredoxin] [RHEA:16585]
  Cofactors: [4Fe-4S] cluster
  Location: Cytoplasm
  Evidence for the pathway: by sequence model
